Sphk1: innate immunity interactions
Curated in InnateDB. Organism: Mus musculus.

- Elavl1 interacts with Sphk1 (physical association; Sphk1 rna). coimmunoprecipitation, fibroblast, embryonic fibroblast cell line, PMID 18574469
- Hnrnpd interacts with Sphk1 (physical association; Sphk1 rna). coimmunoprecipitation, fibroblast, embryonic fibroblast cell line, PMID 18574469